Organism: Mus musculus
Source: miRTarBase
Content: experimentally tested microRNA to target interactions; genes are those of the organism named

Weak evidence from HITS-CLIP, PMID 19536157 (1):
Igsf9

Weak evidence from HITS-CLIP, PMID 21258322 (17):
- Cass4 (Cas scaffolding protein family member 4)
- Cnga3 (cyclic nucleotide gated channel alpha 3)
- Fgf5 (fibroblast growth factor 5)
- Impg2 (interphotoreceptor matrix proteoglycan 2)
- Intu (inturned planar cell polarity protein)
- Itga4 (integrin alpha 4)
- Lactb2 (lactamase, beta 2)
- Lhx5 (LIM homeobox protein 5)
- Lsm6 (LSM6 homolog, U6 small nuclear RNA and mRNA degradation associated)
- Mcmdc2 (minichromosome maintenance domain containing 2)
- Psmd9 (proteasome (prosome, macropain) 26S subunit, non-ATPase, 9)
- Rmp64 (ribonuclease MRP subunit p64)
- Scfd2 (Sec1 family domain containing 2)
- Slc7a14 (solute carrier family 7 (cationic amino acid transporter, y+ system), member 14)
- Ttc38 (tetratricopeptide repeat domain 38)
- Txnl4a (thioredoxin-like 4A)
- Utp23 (UTP23 small subunit processome component)

Weak evidence from HITS-CLIP, PMID 23142080 (3):
Klf9, Rnf169, Sack1e

Weak evidence from HITS-CLIP, PMID 23597149 (1):
Rad51d

Weak evidence from HITS-CLIP, PMID 25083871 (1):
Sdk1

microRNA: mmu-miR-337-3p
